Text mining of the figure suggests these Homo sapiens genes: ATG3, ATG7, ATG10, HMGB1
Text mining of the figure suggests these Mus musculus genes: Atg3, Atg7, Atg10, Hmgb1, hs, tor

Caption: Proteins containing cysteine residues with a free thiol group can be modified through oxidation, glutathionylation, nitrosation, sulfhydration or sulfenation to modulate protein function. Many autophagy proteins have key modifiable cysteines including: 1) Autophagy initiation proteins (ATG 3, 4, 7 and 10); Recombinant ATG4 activity has been shown to be regulated by hydrogen peroxide modification of Cys81. 2) Modulators of the Beclin-VPS34 complex. RUBICON is a cysteine rich protein, and HMGB-1 is able to translocate to the cytosol, Cys106 modification is important for its translocation, Cys23-Cys45 disulfide bridge is important for its binding to BECN1. 3) The upstream autophagy signaling protein p53 has 2 cysteines that are prone to oxidative modification; and conserved cysteines in TOR can be oxidized. 4) Mitophagy-related proteins such as PARKIN, which is modifiable by nitrosation or sulfhydration, and DJ-1, which can be modified by oxidation. Modification of cysteines on these proteins may present a redox based regulation of the autophagy pathway during diseases associated with increased oxidative or nitrosative stress.
Paper: KEAP1-NRF2 Signaling and Autophagy in Protection against Oxidative and Reductive Proteotoxicity. Matthew Dodson, et al. Biochem J. ;469(3):347-355. PMC5514546, F2
Pathway figure: KEAP1-NRF2 Signaling and Autophagy in Protection against Oxidative and Reductive Proteotoxicity
